Pathway figure: Key Activating and Inhibitory Ligands Involved in the Mobilization of Natural Killer Cells for Cancer Immunotherapies
Paper: Key Activating and Inhibitory Ligands Involved in the Mobilization of Natural Killer Cells for Cancer Immunotherapies. Surojit Karmakar, et al. Immunotargets Ther. 2021;10:387-407. PMC8570289, F1
Candidate Homo sapiens genes, from OCR of the figure and alias matching: GRB2, MTOR, HLA-E, CD48, ZAP70, HLA-C, HLA-A, HLA-B, LCK, TIGIT, SYK, VAV1, FYN

Caption: Activating and inhibitory receptors on NK cells and their signaling pathway. NK cells express various activating and inhibitory receptors. Upon interaction with their cognate ligands on the target (tumor) cell surface, they initiate a downstream signaling pathway that ultimately dictates the effector and cytotoxicity function of NK cells. The interaction of the activating receptor with their ligand initiates primarily mitogen-activated protein kinase (MAPK) and phosphoinositide-3 kinase (PI3K)/protein kinase B (Akt)/Mammalian target of rapamycin (mTOR) pathway that activates nuclear factor- κB (NFκB) transcription factor. Activating receptors also activate the Ca2+signaling pathway through phospholipase Cγ (PLCγ)-protein kinase C (PKC) axis that further activates the nuclear factor of activated T cells (NF-AT) transcription factor. Activated NF-κB and NF-AT drive the production of cytokines and regulate the cytotoxic functions of NK cells. In contrast, the interaction of inhibitory receptors with their ligand activates the Src homology region 2 domain-containing phosphatase-1 (SHP-1) that inhibits the functions of downstream signaling kinases and inhibits the activation of transcription factors like NF-κB and concurrently inhibits NK cell effector and cytotoxic function.
